# Glu (made or released through GLS+SLC17A6+SLC17A7+SLC17A8)
Organism: Homo sapiens

Receptors in cell-cell communication lists:
1. GRIA1 (Glutamate receptor 1): listed by NeuronChatDB; Neurotransmitter
2. GRIA2 (Glutamate receptor 2): listed by NeuronChatDB; Neurotransmitter
3. GRIA3 (Glutamate receptor 3): listed by NeuronChatDB; Neurotransmitter
4. GRIA4 (Glutamate receptor 4): listed by NeuronChatDB; Neurotransmitter
5. GRIK1 (Glutamate receptor ionotropic, kainate 1): listed by NeuronChatDB; Neurotransmitter
6. GRIK2 (Glutamate receptor ionotropic, kainate 2): listed by NeuronChatDB; Neurotransmitter
7. GRIK3 (Glutamate receptor ionotropic, kainate 3): listed by NeuronChatDB; Neurotransmitter
8. GRIK4 (Glutamate receptor ionotropic, kainate 4): listed by NeuronChatDB; Neurotransmitter
9. GRIK5 (Glutamate receptor ionotropic, kainate 5): listed by NeuronChatDB; Neurotransmitter
10. GRIN1 (Glutamate receptor ionotropic, NMDA 1): listed by NeuronChatDB; Neurotransmitter
11. GRIN2A (Glutamate receptor ionotropic, NMDA 2A): listed by NeuronChatDB; Neurotransmitter
12. GRIN2B (Glutamate receptor ionotropic, NMDA 2B): listed by NeuronChatDB; Neurotransmitter
13. GRIN2C (Glutamate receptor ionotropic, NMDA 2C): listed by NeuronChatDB; Neurotransmitter
14. GRIN2D (Glutamate receptor ionotropic, NMDA 2D): listed by NeuronChatDB; Neurotransmitter
15. GRIN3A (Glutamate receptor ionotropic, NMDA 3A): listed by NeuronChatDB; Neurotransmitter
16. GRIN3B (Glutamate receptor ionotropic, NMDA 3B): listed by NeuronChatDB; Neurotransmitter
17. GRM1 (Metabotropic glutamate receptor 1): listed by NeuronChatDB; Neurotransmitter
18. GRM2 (Metabotropic glutamate receptor 2): listed by NeuronChatDB; Neurotransmitter
19. GRM3 (Metabotropic glutamate receptor 3): listed by NeuronChatDB; Neurotransmitter
20. GRM4 (Metabotropic glutamate receptor 4): listed by NeuronChatDB; Neurotransmitter
21. GRM5 (Metabotropic glutamate receptor 5): listed by NeuronChatDB; Neurotransmitter
22. GRM6 (Metabotropic glutamate receptor 6): listed by NeuronChatDB; Neurotransmitter
23. GRM7 (Metabotropic glutamate receptor 7): listed by NeuronChatDB; Neurotransmitter
24. GRM8 (Metabotropic glutamate receptor 8): listed by NeuronChatDB; Neurotransmitter